sodium bisulfite
Mus musculus, Comparative Toxicogenomics Database, MeSH C009279

Interactions in context:
- [Rotenone co-treated with sodium bisulfite] results in increased expression of CHIL3 mRNA (PMID 25086357)
- sodium bisulfite inhibits the reaction [Rotenone results in increased expression of NOS2 mRNA] (PMID 25086357)
- sodium bisulfite inhibits the reaction [Rotenone results in increased expression of PTGS2 mRNA] (PMID 25086357)
- sodium bisulfite inhibits the reaction [Rotenone results in increased expression of PTGS2 protein] (PMID 25086357)
- sodium bisulfite inhibits the reaction [Rotenone results in increased expression of TNF mRNA] (PMID 25086357)
